# PFDN6
Organism: Homo sapiens
Identifier: O15212
Protein name: Prefoldin subunit 6

Regulation collected from pathway and interaction resources:
- MAP3K3 (Mitogen-activated protein kinase kinase kinase 3) acts on PFDN6 [PhosphoPoint, SPIKE; PMID 14743216, 17145710]
- FOXP3 (Forkhead box protein P3) regulates transcription of PFDN6 [HTRIdb; PMID 20554955]
- MYC (Myc proto-oncogene protein) induces transcription of PFDN6 [DoRothEA-A, HTRI, HTRIdb, RegNetwork, TRED, DoRothEA confidence A; PMID 12747840]
- Binding partners, no direction known: PFDN5 [HINT, HPRD; PMID 30955883, 35271311, 36493755, 14634002]

Intercellular roles and location: intracellular